MNXR150052: reaction in the MetaNetX namespace

Reaction: 2,6,7,4'-tetrahydroxyisoflavanone = 4',6,7-trihydroxyisoflavone
Not balanced or not checked.
Compounds:
- 2,6,7,4'-tetrahydroxyisoflavanone (MNXM5445; chebi:80397), C15H12O6, charge 0, SMILES O=C1C2=CC(O)=C(O)C=C2OC(O)C1C1=CC=C(O)C=C1
- 4',6,7-trihydroxyisoflavone (MNXM6128; chebi:74957), C15H10O5, charge 0, SMILES O=C1C(C2=CC=C(O)C=C2)=COC2=CC(O)=C(O)C=C12

The same reaction in each source database:
- KEGG R07716: 2,6,7,4'-Tetrahydroxyisoflavanone <=> 4',6,7-Trihydroxyisoflavone
- ModelSEED rxn39852: 2,6,7,4'-Tetrahydroxyisoflavanone = 6-Hydroxydaidzein
